Organism: Homo sapiens

Regulation collected from pathway and interaction resources:
- IL36RN (Interleukin-36 receptor antagonist protein) inhibits [this gene product] [Guide2Pharma, ICELLNET, connectomeDB2020; PMID 20959797, 24332029, 20081871]
- IL1F10 (Interleukin-1 family member 10) acts on [this gene product] [CellTalkDB, ICELLNET, UniProt; PMID 22315422, 31387327]
- IL36A (Interleukin-36 alpha) activates [this gene product] [CellTalkDB, Guide2Pharma, UniProt, connectomeDB2020; PMID 11466363, 30452921]
- IL18 (Interleukin-18) acts on [this gene product] [CellTalkDB, Cellinker, EMBRACE, Fantom5, HPRD, Ramilowski2015, iTALK; PMID 9325300]
- IL1RN (Interleukin-1 receptor antagonist protein) acts on [this gene product] [CellTalkDB, EMBRACE, Fantom5, STRING, iTALK; PMID 22047735]
- IL36B (Interleukin-36 beta) activates [this gene product] [CellTalkDB, Guide2Pharma, UniProt; PMID 21965679]
- IL36G (Interleukin-36 gamma) activates [this gene product] [CellTalkDB, Guide2Pharma, UniProt; PMID 25673295]
- AR (Androgen receptor) regulates transcription of [this gene product] [HTRIdb; PMID 20610535]
- FOXP3 (Forkhead box protein P3) regulates transcription of [this gene product] [HTRIdb; PMID 20554955]

Intercellular roles and location: cell surface, extracellular, plasma membrane, plasma membrane transmembrane, receptor, transmembrane

Target: IL1RL2
Identifier: Q9HB29
Protein name: Interleukin-1 receptor-like 2